Organism: Homo sapiens

Regulation collected from pathway and interaction resources:
- Binding partners, no direction known: ATXN3 [HPRD, SPIKE; PMID 16713569]; BORCS8 [HuRI, IntAct; PMID 16189514, 25416956, 27107012, 32296183]; C2CD6 [HPRD, SPIKE; PMID 16189514, 16713569]; CCDC198 [HuRI, IntAct; PMID 30886144, 32296183]; CDKN1A [HINT, HPRD, IntAct, SPIKE; PMID 30217970, 16189514, 25416956, 16713569]; CFAP53 [HPRD, SPIKE; PMID 16189514, 16713569]; COL20A1 [HPRD, SPIKE; PMID 16189514, 17145710]; DUSP6 [HPRD, SPIKE; PMID 16189514, 16713569]; EFHC1 [HINT, HPRD, HuRI, IntAct, SPIKE; PMID 25910212, 16189514, 32296183, 16713569]; HYI [HPRD, IntAct, SPIKE; PMID 16189514, 25416956, 16713569]; KIAA0408 [HPRD, SPIKE; PMID 16189514, 16713569]; KIAA1217 [HPRD, SPIKE; PMID 16189514, 16713569]; LIN37 [HPRD, SPIKE; PMID 16189514]; MAD1L1 [HPRD, SPIKE; PMID 16189514, 16713569]; MEF2B [HPRD, InnateDB; PMID 16189514]; MRFAP1 [HINT, HuRI; PMID 30217970]; NECAB2 [HPRD, HuRI, SPIKE; PMID 16189514, 16713569]; NRIP1 [HPRD, SPIKE; PMID 16189514, 16713569]; POM121 [HPRD, IntAct, SPIKE; PMID 16189514, 25416956, 16713569]; RIBC2 [HPRD, SPIKE; PMID 16189514, 16713569]; SNX7 [HPRD, IntAct, SPIKE; PMID 16189514, 25416956, 16713569]; STMN2 [HINT, HPRD, HuRI, InnateDB, IntAct, SPIKE; PMID 30217970, 16189514, 25416956, 16713569]; TCHP [HPRD, SPIKE; PMID 16189514, 17145710]; TSC22D4 [HPRD, SPIKE; PMID 16189514, 16713569]; VIL1 [HPRD, SPIKE; PMID 16189514, 16713569]; ZNF414 [HPRD, HuRI, SPIKE; PMID 16189514, 16713569]

Intercellular roles and location: intracellular

Target: TEX11
Identifier: Q8IYF3
Protein name: Testis-expressed protein 11